UDP-L-Ara4N formyltransferase / UDP-GlcA C-4"-decarboxylase (Bifunctional polymyxin resistance protein ArnA, arnA, UniProt P77398)

Organism: Escherichia coli K-12
EC: 2.1.2.13; 1.1.1.305
Copies in the complex: 6

Function:
Involved in hydroxymethyl-, formyl- and related transferase activity. Bifunctional enzyme that catalyzes the oxidative decarboxylation of UDP-glucuronic acid (UDP-GlcUA) to UDP-4-keto- arabinose (UDP-Ara4O) and the addition of a formyl group to UDP-4- amino-4-deoxy-L-arabinose (UDP-L-Ara4N) to form UDP-L-4-formamido- arabinose (UDP-L-Ara4FN). The modified arabinose is attached to lipid A and is required for resistance to polymyxin and cationic antimicrobial peptides.

Reactions catalysed:
Uridine diphosphate glucuronic acid + NAD => Carbon dioxide + NADH + UDP-β-L-threo-pentapyranos-4-ulose
UDP-4-amino-4-deoxy-β-L-arabinopyranose + 10-Formyltetrahydrofolate => UDP-4-deoxy-4-formamido-β-L-arabinopyranose + Hydrogen Ion + Tetrahydrofolate
10-Formyltetrahydrofolate + 4-Amino-4-deoxy-L-arabinose => Tetrahydrofolate + UDP-4-Deoxy-4-formamido-β-L-arabinose